MNXR121002: marinolic acid--CoA ligase

Reaction: diphosphate (MNXM11) + AMP (MNXM728294) + a pseudomonoyl-CoA (MNXM744022) = ATP (MNXM3) + CoA (MNXM727276) + a pseudomonate (MNXM744021)
Mass and charge balanced.
EC numbers: 6.2.1.60 (marinolic acid--CoA ligase)

The same reaction in each source database:
- MetaCyc RXN-17564: ATP + coenzyme A + a pseudomonate => a pseudomonoyl-CoA + AMP + diphosphate
